RFX5: pathway-derived functional interactions
Reactome functional interaction network. Organism: Homo sapiens.

RFX5 acts on [expression control] BCLAF1, BRCA1, CKS2, CTCFL, GATAD2A, KDM5B, KLF1, MXD1, MXI1, NOP53, PRDM10, PRKCB, PRNP, RECQL5, SMARCD2, SOX15, SP140, SPI1, TAF10, ZKSCAN2, ZNF429, ZNF460, ZNF587, ZNF672, ZNF805.
RFX5 is acted on by [expression control] EBF1, NFKB1.